Organism: Homo sapiens
EC: 1.1.1.105
Location: Cytoplasm
General function: Involved in zinc ion binding
Domains: ADH_zinc_N (PF00107), ADH_N (PF08240)

Reactions
An alcohol + NAD = an aldehyde or ketone + NADH (experimental data)
Primary alcohol + NAD = Aldehyde + NADH+Hydrogen Ion (experimental data; R00623)
reaction R00754 (experimental data)
reaction R02124 (experimental data)
reaction R04880 (experimental data)
reaction R07105 (experimental data)
reaction R08281 (experimental data)
reaction R08306 (experimental data)
reaction R08310 (experimental data)

Associated metabolites
NAD; NADH; Ethanol (PMID 16792560); Propyl alcohol; 1-Butanol; Isobutanol; 1-Pentanol; 1-Hexanol; Isopropyl alcohol; Hydrogen Ion; Acetaldehyde; Vitamin A; Retinal; 3,4-Dihydroxyphenylglycol; 3,4-Dihydroxymandelaldehyde; Chloral hydrate; 2,2,2-Trichloroethanol; Water; Aldophosphamide; Alcophosphamide; 2-Phenyl-1,3-propanediol monocarbamate; 3-Carbamoyl-2-phenylpropionaldehyde; 4-Hydroxy-5-phenyltetrahydro-1,3-oxazin-2-one; 5-Phenyl-1,3-oxazinane-2,4-dione

Pathways
Chemical carcinogenesis - DNA adducts (map05204); Drug metabolism - cytochrome P450 (map00982); fatty acid metabolism; Glycolysis / Gluconeogenesis (map00010); Metabolism of xenobiotics by cytochrome P450 (map00980); Retinol metabolism (map00830); Tyrosine metabolism (map00350)

Gene Ontology
Biological process: xenobiotic metabolic process; ethanol oxidation; alcohol catabolic process; cellular aldehyde metabolic process; quinone cofactor metabolic process; retinol metabolic process
Cellular component: microtubule cytoskeleton; cytosol
Function: cation binding; transition metal ion binding; zinc ion binding; oxidoreductase activity; catalytic activity; binding; metal ion binding; ion binding
Molecular function: retinol dehydrogenase activity; retinol binding; NAD binding; metal ion binding; zinc ion binding; alcohol dehydrogenase activity, zinc-dependent; alditol:NADP+ 1-oxidoreductase activity; all-trans retinal binding; benzaldehyde dehydrogenase activity; NADPH:quinone reductase activity
Process: oxidation reduction; metabolic process

References
PMID 14702039, PMID 15815621, PMID 15489334, PMID 3036213, PMID 1889753

Protein: Alcohol dehydrogenase 4 (gene ADH4, UniProt P08319, HMDBP00511, locus 4q22); also called Alcohol dehydrogenase class II pi chain